Pathway: L-arginine biosynthesis
Organism: Sphingopyxis alaskensis (strain DSM 13593 / LMG 18877 / RB2256) (Sphingomonas alaskensis)

Class: Amino-acid biosynthesis

Sub-pathway: L-arginine from L-ornithine and carbamoyl phosphate
Step 2 of 3: Argininosuccinate synthase, gene argG (Sala_0495), UniProt Q1GVV6, EC 6.3.4.5
  L-citrulline + L-aspartate + ATP = 2-(N(omega)-L-arginino)succinate + AMP + diphosphate + H(+) [RHEA:10932]
  Location: Cytoplasm
  Evidence for the pathway: by sequence model
Step 3 of 3: Argininosuccinate lyase, gene argH (Sala_0201), UniProt Q1GWP7, EC 4.3.2.1
  2-(N(omega)-L-arginino)succinate = fumarate + L-arginine [RHEA:24020]
  Location: Cytoplasm
  Evidence for the pathway: by sequence model

Sub-pathway: N(2)-acetyl-L-ornithine from L-glutamate
Step 2 of 4: Acetylglutamate kinase, gene argB (Sala_3095), UniProt Q1GNH3, EC 2.7.2.8
  N-acetyl-L-glutamate + ATP = N-acetyl-L-glutamyl 5-phosphate + ADP [RHEA:14629]
  Location: Cytoplasm
  Evidence for the pathway: by sequence model
